Pathway figure: Role of Leukotriene B4 Receptors in Rheumatoid Arthritis
Paper: Role of Leukotriene B4 Receptors in Rheumatoid Arthritis. Steven Mathis, et al. Autoimmun Rev. ;7(1):12-17. PMC2349985, F1
Possible Homo sapiens genes, matched automatically to the figure's text: IL1B, LTB, LTA

Caption: LTB4, a pro-inflammatory lipid mediator, is synthesized from the arachidonic acid pathway involving the biosynthetic enzymes 5-lipoxygenase (5-LO), Five-Lipoxygenase Activating Protein (FLAP) and LTA4 Hydrolase (LTA4H) via 5HPETE and LTA4 as intermediates. Arthritis might be initiated by infection mediated activation in the joints and/or from the formation of auto-antibodies leading to deposition of immune complexes (IC) in the synovium. The immune complexes activate mast cells and cause mast cell degranulation, which further leads to the influx of inflammatory cells through vasodilation and other mediators. Interplay of synovial cells and the incoming leukocytes leads to production of cytokines and activation of the complement cascade. Amplification loops between the cytokines and chemoattractants like LTB4 and other chemokines sets up perpetual joint inflammation. All of the innate immune cells such as dendritic cells, macrophages, neutrophils and mast cells are capable of producing LTB4 by the induction of complement or cytokines. Since all of these cells express LTB4 receptors they set up further amplification loops in the inflamed joints. The solid lines represent response to and broken lines represent production of indicated mediators.
